superpathway of glycolysis and the Entner-Doudoroff pathway

Organism: Escherichia coli K-12 MG1655
Source: EcoCyc 27.1

Identifier: GLYCOLYSIS-E-D
Pathway class: Generation of Precursor Metabolites and Energy
Sub-pathways: glycolysis I (from glucose 6-phosphate); Entner-Doudoroff shunt

Reactions in order:
1. D-glucopyranose 6-phosphate + NADP+ => 6-phospho D-glucono-1,5-lactone + NADPH + H+ (EC 1.1.1.49; GLU6PDEHYDROG-RXN)
   enzyme: NADP+-dependent glucose-6-phosphate dehydrogenase, encoded by zwf (b1852); activated by spermidine, Mg2+, a polycation; inhibited by NADPH (competitive), NADH (noncompetitive), NADPH (noncompetitive); Km NADP+ 7.5 µM, D-glucopyranose 6-phosphate 174 µM, NADP+ 20 µM, D-glucopyranose 6-phosphate 200 µM, NADP+ 15 µM, D-glucopyranose 6-phosphate 145 µM; kcat NADP+ 174 /s; evidence: experimental, PMID 14276099, 4401601, 4151756, 22519976, 27010804. Note: The enzyme was first assayed in and later purified from E. coli B [PMID 13093611, 13093612, 13355854, 4392411].  The observed end product inhibition by NADPH [PMID 4151756, 4401601] may have been due to an experimental artifact [PMID 4348919]. However, end product inhibition was later re-established [PMID 22519976].  The cosubstrate preference for the enzyme has been determined; substitution of NAD+ leads to a 410-fold reduction in enzyme performance [PMID 22519976].
2. 6-phospho D-glucono-1,5-lactone + H2O => H+ + D-gluconate 6-phosphate (EC 3.1.1.31; 6PGLUCONOLACT-RXN)
   enzyme: 6-phosphogluconolactonase, encoded by pgl (b0767); evidence: experimental, PMID 15576773, 15766779, 4902810
[Entner-Doudoroff shunt]
3. D-gluconate 6-phosphate => 2-dehydro-3-deoxy-D-gluconate 6-phosphate + H2O (EC 4.2.1.12; PGLUCONDEHYDRAT-RXN)
   enzyme: phosphogluconate dehydratase, encoded by edd (b1851); inhibited by Cd2+, EDTA, superoxide, hydrogen peroxide, Cu2+, p-chloromercuriphenylsulfonate; evidence: experimental, PMID 17102132, 1846355. Note: Phosphogluconate dehydratase activity in extracts of gluconate-grown cells was determined in a two-step assay that measures pyruvate formation using a lactate dehydrogenase and NADH-coupled system [PMID 1846355].
4. 2-dehydro-3-deoxy-D-gluconate 6-phosphate => D-glyceraldehyde 3-phosphate + pyruvate (EC 4.1.2.55, 4.1.2.14; KDPGALDOL-RXN)
   enzyme: 2-keto-3-deoxygluconate 6-phosphate aldolase, encoded by eda (b1850); inhibited by D-glyceraldehyde 3-phosphate (competitive), D-gluconate 6-phosphate (competitive); Km 2-dehydro-3-deoxy-D-gluconate 6-phosphate 350 µM; kcat 2-dehydro-3-deoxy-D-gluconate 6-phosphate 283.8 /s; evidence: experimental, PMID 11094340, 4936448. Note: Physiologically, the KDPG aldolase activity of KHG/KDPG aldolase proceeds in the aldol cleavage direction of the pathways shown here. KDPG is a toxic metabolite [PMID 9503620]. In vitro, KDPG aldolase catalyzes a reversible reaction (aldol cleavage/aldol condensation). In the aldol condensation direction, KDPG aldolase activity is highly specific for aldehyde substrates with a D-configuration at C2 [PMID 11094340].
[glycolysis I (from glucose 6-phosphate)]
5. fructose 1,6-bisphosphate + H2O => β-D-fructofuranose 6-phosphate + phosphate (EC 3.1.3.11; F16BDEPHOS-RXN; location: periplasmic space (sensu Gram-negative Bacteria), cytosol)
   enzyme: fructose-1,6-bisphosphatase, encoded by glpX (b3925); cofactors: Mn2+; activated by phosphoenolpyruvate; inhibited by phosphate (competitive), Li+, ADP; Km fructose 1,6-bisphosphate 70 µM, fructose 1,6-bisphosphate 35 µM; kcat fructose 1,6-bisphosphate 5.7 /s; evidence: experimental, PMID 10986273, 19073594. Note: Substrate binding shows positive cooperativity, with a Hill coefficient of ~2.0 [PMID 19073594].  In contrast to [PMID 10986273], [PMID 19073594] saw no effect of AMP, ADP, PEP, and glycerol 3-phosphate on enzymatic activity.  The enzyme had low activity toward glucose 1,6-bisphosphate. Non-substrates included ribulose 1,5-bisphosphate, fructose 2,6-bisphosphate, and fructose 1-phosphate. Of several divalent ions tested, only Mn2+ served as cofactor. Activity was stimulated 20% by 20 mM KCl [PMID 19073594].
   enzyme: fructose-1,6-bisphosphatase, encoded by yggF (b2930); cofactors: Mn2+; activated by L-dithiothreitol; inhibited by potassium chloride, Li+, ATP, phosphate; Km fructose 1,6-bisphosphate 100 µM; kcat fructose 1,6-bisphosphate 2.5 /s; evidence: experimental, PMID 19073594. Note: Substrate binding shows positive cooperativity, with a Hill coefficient of ~2.0 [PMID 19073594].  The enzyme had low activity toward glucose 1,6-bisphosphate. Non-substrates included ribulose 1,5-bisphosphate, fructose 2,6-bisphosphate, and fructose 1-phosphate. Of several divalent ions tested, only Mn2+ served as cofactor [PMID 19073594].  Addition of 1 mM dithiothreitol increased the activity 40-50%, whereas 1 mM ATP reduced the activity by 40%. Addition of 1 mM AMP, ADP, PEP, and glycerol 3-phosphate had no significant effect on activity [PMID 19073594].
   enzyme: fructose 1,6-bisphosphatase, encoded by ybhA (b0766); cofactors: Mg2+; Km fructose 1,6-bisphosphate 2400 µM; kcat fructose 1,6-bisphosphate 5.3 /s; evidence: experimental, PMID 16990279, 16889420. Note: The phosphatase and phosphotransferase activities of YbhA toward different sugars and sugar phosphates were demonstrated using enzyme assays and metabolic profiling by capillary electrophoresis-mass spectrometry (CE-MS). Relative to its phosphatase activity, YbhA showed very low phosphotransferase activity as detected by CE-MS assay using glycerol as substrate and inorganic phosphate as donor. Other phosphate donors included the monophosphates AMP, ribose-5-phosphate, and glucose-6-phosphate, whereas nucleotide di- and triphosphates could not act as donor [PMID 16889420].
   enzyme: fructose-1,6-biphosphate phosphatase, encoded by phoA (b0383); evidence: experimental
   enzyme: fructose-1,6-bisphosphatase, encoded by fbp (b4232); cofactors: Mg2+; activated by citrate, sulfate, phosphoenolpyruvate; inhibited by AMP (noncompetitive), β-D-fructose 2,6-bisphosphate (competitive), β-D-glucose 6-phosphate, phosphoenolpyruvate; Km fructose 1,6-bisphosphate 5 µM, fructose 1,6-bisphosphate 15.4 µM; kcat fructose 1,6-bisphosphate 14.6 /s; evidence: experimental, PMID 6312898, 6324777, 11825604, 4302393. Note: The enzyme shows substrate inhibition by fructose1,6-bisphosphate at concentrations above 0.05mM [PMID 6312898].  Values for kinetic parameters were shown to vary with assay protocol [PMID 17314096].
   follows step 8
6. an [HPr protein]-Nπ-phospho-L-histidine [in] + D-glucopyranose [out] => D-glucopyranose 6-phosphate [in] + an [HPr]-L-histidine [in] (EC 2.7.1.199; TRANS-RXN-157; location: inner membrane (sensu Gram-negative Bacteria))
   enzyme: D-glucopyranose PTS permease, encoded by manX (b1817) + manY (b1818) + manZ (b1819); evidence: experimental, PMID 5545083, 1097393
   enzyme: glucose-specific PTS enzyme II, encoded by crr (b2417) + ptsG (b1101); evidence: experimental, PMID 8089109, 1097393
   enzyme: transport and phosphorylation of D-glucose, encoded by bglF (b3722); evidence: experimental, PMID 2199437
7. α-D-glucose 6-phosphate <=> β-D-fructofuranose 6-phosphate (EC 5.3.1.9; PGLUCISOM-RXN)
   enzyme: glucose-6-phosphate isomerase, encoded by pgi (b4025); inhibited by D-gluconate 6-phosphate, phosphoenolpyruvate (competitive); Km β-D-fructofuranose 6-phosphate 200 µM, β-D-fructofuranose 6-phosphate 78 µM, α-D-glucose 6-phosphate 1018 µM; evidence: experimental, PMID 5328748, 1097391, 368027, 17239859, 17307338, 7004378. Note: The equilibrium constant for the reaction is 0.30 [PMID 17239859].  The data from [PMID 7004378] are for E. coli K 10.  Early work suggested that low cellular pH inhibits the phosphoglucose isomerase reaction [PMID 14249126].
   enzyme: glucose-6-phosphate isomerase, encoded by kduI (b2843); evidence: experimental, PMID 32179131. Note: The equilibrium constant ([F6P]eq/[G6P]eq) is 0.32 [PMID 32179131].
8. β-D-fructofuranose 6-phosphate + ATP => H+ + ADP + fructose 1,6-bisphosphate (EC 2.7.1.11; 6PFRUCTPHOS-RXN)
   enzyme: 6-phosphofructokinase, encoded by pfkA (b3916); cofactors: Mg2+; activated by β-D-fructofuranose 6-phosphate, GDP (allosteric), ADP (allosteric); inhibited by phosphoenolpyruvate (allosteric); Km β-D-fructofuranose 6-phosphate 30 µM, ATP 60 µM; evidence: experimental, PMID 4344916, 4268865, 123852, 4229913, 149128, 1828369, 1832014, 122902, 70226. Note: Catalytic properties of phosphofructokinase were initially studied using the enzyme from E. coli B, e.g. by [PMID 14275132].  The enzyme is able to catalyze the reverse reaction, synthesis of ATP, in vitro, but not in vivo [PMID 149128, 1304907].
   enzyme: 6-phosphofructokinase, encoded by pfkB (b1723); cofactors: Mg2+; activated by PTSH-MONOMER (allosteric); inhibited by GTP, ATP (allosteric), K+, citrate, fructose 1,6-bisphosphate (competitive), phosphoenolpyruvate, phosphate; Km β-D-fructofuranose 6-phosphate 13 µM, ATP 20 µM, fructose 1,6-bisphosphate 140 µM; evidence: experimental, PMID 149128, 70226, 4268865, 18501195, 20887711, 21147773, 23823238, 28634232, 29307493. Note: The reverse reaction proceeds at ~1% of the rate of the forward reaction and is sensitive to inhibition by ATP [PMID 149128]. A graphical method has been developed for direct determination of the inhibition constants and the reaction rate constant of substrate inhibition. The method is applicable to both complete and partial types of substrate inhibition and was validated using ATP inhibition of E. coli Pfk-2 [PMID 26120509].  Mn2+ can substitute for Mg2+ as the divalent metal cofactor [PMID 20887711].  In the presence of unphosphorylated HPr, the Khalf for fructose-6-phosphate is decreased from 0.49 to 0.08 [PMID 28634232].
   follows step 5
9. fructose 1,6-bisphosphate <=> glycerone phosphate + D-glyceraldehyde 3-phosphate (EC 4.1.2.13; F16ALDOLASE-RXN)
   enzyme: fructose-bisphosphate aldolase, encoded by fbaB (b2097); activated by citrate, 2-oxoglutarate, sn-glycerol 3-phosphate, phosphoenolpyruvate; inhibited by borohydride (irreversible), borohydride, glycerone phosphate; Km fructose 1,6-bisphosphate 20 µM; kcat fructose 1,6-bisphosphate 0.216667 /s; evidence: experimental, PMID 9531482. Note: Reduction by borohydride in the presence of fructose 1,6-bisphosphate or dihydroxyacetone phosphate irreversibly inhibits the enzyme. EDTA is not a inhibitor. Activation by several compounds tested was strongly pH-dependent. Fructose 1-phosphate is slowly cleaved and is not affected by activator compounds [PMID 348198].  The enzymes described in [PMID 4198624, 348198] refer to E. coli Crookes' strain.
   enzyme: fructose bisphosphate aldolase, encoded by fbaA (b2925); cofactors: Zn2+; activated by K+, ammonium; inhibited by Ni2+, EDTA; Km fructose 1,6-bisphosphate 240 µM; kcat fructose 1,6-bisphosphate 10.3333 /s; evidence: experimental, PMID 6996735, 8436219, 7872790, 8771208. Note: The enzymes described in [PMID 4198624, 417719] were purified from E. coli Crookes' strain.   Activation of the E. coli enzyme by NH4+ or K+ was cited in [PMID 8836102] as a personal communication.
10. glycerone phosphate <=> D-glyceraldehyde 3-phosphate (EC 5.3.1.1; TRIOSEPISOMERIZATION-RXN)
   enzyme: triose-phosphate isomerase, encoded by tpiA (b3919); inhibited by 2-phosphoglycolate (competitive); Km D-glyceraldehyde 3-phosphate 1030 µM; kcat D-glyceraldehyde 3-phosphate 8700 /s, D-glyceraldehyde 3-phosphate 9000 /s; evidence: experimental, PMID 8309937, 25068617, 9442062. Note: S-phenyl-p-toluenethiosulfonate and methyl metanethiosulfonate are not inhibitors of the E. coli enzyme [PMID 8898895].
11. D-glyceraldehyde 3-phosphate + phosphate + NAD+ <=> H+ + 1,3-bisphospho-D-glycerate + NADH (EC 1.2.1.12; GAPOXNPHOSPHN-RXN)
   enzyme: glyceraldehyde-3-phosphate dehydrogenase, encoded by gapA (b1779); activated by arsenate; inhibited by iodoacetate; Km D-glyceraldehyde 3-phosphate 890 µM, NAD+ 45 µM, phosphate 530 µM; evidence: experimental, PMID 10190977. Note: The pH optimum was 8.8 in sodium pyrophosphate buffer, and 8.0 in Tris-chloride or triethanolamine-chloride buffer [PMID 4326214]. The enzyme shows esterase activity with p-nitrophenyl acetate as substrate. The esterase activity is inhibited by AMP, ADP and ATP [PMID 4326214].  The enzyme is inhibited by various dihydropyrazine derivatives and the inhibition can be reversed by several sulfhydryl compounds [PMID 20190396].
   follows step 9
12. 1,3-bisphospho-D-glycerate + ADP <=> 3-phospho-D-glycerate + ATP (EC 2.7.2.3; PHOSGLYPHOS-RXN)
   enzyme: phosphoglycerate kinase, encoded by pgk (b2926); cofactors: Mg2+; activated by 3-phospho-D-glycerate, ATP; evidence: experimental, PMID 4932978, 367367. Note: MgATP is the phosphate donor in for 3-phospho-D-glycerate [PMID 367367].
13. 3-phospho-D-glycerate <=> 2-phospho-D-glycerate (EC 5.4.2.11; RXN-15513)
   enzyme: phosphoglycerate mutase, encoded by gpmA (b0755); cofactors: 2,3-diphospho-D-glycerate; inhibited by vanadate, K+, phosphate; Km 2-phospho-D-glycerate 190 µM, 3-phospho-D-glycerate 200 µM; kcat 3-phospho-D-glycerate 330 /s, 2-phospho-D-glycerate 220 /s; evidence: experimental, PMID 10437801, 21187861, 4932978, 22978366. Note: The kcat and Km values in the forward and reverse directions have been measured [PMID 10437801].
14. 3-phospho-D-glycerate <=> 2-phospho-D-glycerate (EC 5.4.2.12; 3PGAREARR-RXN)
   enzyme: 2,3-bisphosphoglycerate-independent phosphoglycerate mutase, encoded by gpmM (b3612); cofactors: Mn2+; Km 2-phospho-D-glycerate 97 µM, 3-phospho-D-glycerate 210 µM; evidence: experimental, PMID 4932978, 10437801, 21187861. Note: The kcat and Km values in the forward and reverse directions have been measured [PMID 10437801].
   follows step 12
15. 2-phospho-D-glycerate <=> phosphoenolpyruvate + H2O (EC 4.2.1.11; 2PGADEHYDRAT-RXN)
   enzyme: enolase, encoded by eno (b2779); cofactors: Mg2+; inhibited by fluoride; Km 2-phospho-D-glycerate 100 µM; evidence: experimental, PMID 11676541. Note: The data from [PMID 4942326] are for the E. coli B enzyme. Fluoride inhibition occurs in the presence of phosphate. EDTA caused an irreversible loss of enolase activity, suggesting destabilization of the enzyme in the absence of Mg2+ [PMID 4942326].
   follows step 13
16. H2O + pyruvate + ATP <=> 2 H+ + phosphate + phosphoenolpyruvate + AMP (EC 2.7.9.2; PEPSYNTH-RXN)
   enzyme: phosphoenolpyruvate synthetase, encoded by ppsA (b1702); cofactors: Mg2+; inhibited by p-hydroxymercuribenzoate, phosphoenolpyruvate, oxalate, 2-oxoglutarate, ADP, fluoride, AMP, oxaloacetate; Km phosphate 10400 µM, pyruvate 83 µM, ATP 28 µM; evidence: experimental, PMID 5322808, 4383555, 4383554, 2986676, 4572512, 4572511, 4319237, 4860971. Note: Only the enzyme from E. coli B has been biochemically characterized [PMID 2986676, 5322808, 4383554, 4572511, 4572512, 4319237, 4319238, 16880, 4293109, 4860971]. The sequences of the E. coli B and K-12 enzymes are 99% identical.  The pH optimum in vitro is 8.4 in the PEP forming direction. At pH 6.8 pyruvate is formed [PMID 4293109]. The enzyme utilized 3-fluoropyruvate, but at a much slower rate.
   follows step 17
17. H+ + ADP + phosphoenolpyruvate => pyruvate + ATP (EC 2.7.1.40; PEPDEPHOS-RXN)
   enzyme: pyruvate kinase, encoded by pykA (b1854); cofactors: K+, Mg2+; activated by D-ribose 5-phosphate, AMP (allosteric), D-glucose 6-phosphate; inhibited by phosphate (noncompetitive); Km ADP 170 µM, phosphoenolpyruvate 100 µM; evidence: experimental, PMID 4890755, 122902, 193572. Note: The data from [PMID 173700] are for E. coli B.
   enzyme: pyruvate kinase, encoded by pykF (b1676); cofactors: K+, Mg2+; activated by PTSH-MONOMER (allosteric), Ca2+, fructose 1,6-bisphosphate (allosteric); inhibited by ATP, succinyl-CoA, GTP, Ca2+; evidence: experimental, PMID 4588693, 10751408. Note: The enzyme requires both divalent (Mg2+, Mn2+) and monovalent (K+) cations. The 5'-diphosphates of guanosine, inosine, uridine and cytidine can also serve as phospho acceptors [PMID 2379684, 4588693].
   follows step 15

Genes (34): zwf, pgl, edd, eda, glpX, yggF, ybhA, phoA, fbp, manX, manY, manZ, crr, ptsG, bglF, pgi, kduI, pfkA, pfkB, fbaB, fbaA, tpiA, gapA, pgk, gpmA, gpmM, eno, ppsA, pykA, pykF, yigL, yidA, hxpA, ybiV
